Reaction catalysed:
- NAD(+) + ATP = 3'-NADP(+) + ADP + H(+)
Rhea reactions: NAD(+) + ATP = 3'-NADP(+) + ADP + H(+) (RHEA:70191); deamido-NAD(+) + ATP = nicotinate-adenine dinucleotide 3'-phosphate + ADP + H(+) (RHEA:70195)

Swiss-Prot proteins (1 in 1 organisms):
- Xanthomonas oryzae pv. oryzicola (strain BLS256): avrRxo1 (Q6TKR8)

This is EC 2.7.1.236, NAD(+) 3'-kinase.
Class: Transferases (EC 2.-.-.-) > Transferring phosphorus-containing groups (EC 2.7.-.-) > Phosphotransferases with an alcohol group as acceptor (EC 2.7.1.-)
Comments:
- The enzyme, best characterized from the plant pathogenic bacterium Xanthomonas oryzae pv. oryzicola, is considered a bacterial type III effector.
- The product, 3'-NADP, is believed to enhance bacterial virulence on plants through manipulation of primary metabolic pathways.
- In vitro the enzyme is also active with nicotinate adenine dinucleotide (deamido-NAD).
